Organism: Homo sapiens

Receptors in cell-cell communication lists:
- VDR (Vitamin D3 receptor): listed by OmniPath ligrecextra

Ligand: CYP27B1
Protein name: 25-hydroxyvitamin D-1 alpha hydroxylase, mitochondrial